Pathway: peptidoglycan biosynthesis
Organism: Tolumonas auensis (strain DSM 9187 / NBRC 110442 / TA 4)

Class: Cell wall biogenesis

Member: D-alanine--D-alanine ligase, gene ddl (Tola_0232), UniProt C4L8J2, EC 6.3.2.4
  2 D-alanine + ATP = D-alanyl-D-alanine + ADP + phosphate + H(+) [RHEA:11224]
  Cofactors: Mg(2+), Mn(2+)
  Location: Cytoplasm
  Evidence for the pathway: by sequence model
Member: Probable peptidoglycan glycosyltransferase FtsW, gene ftsW (Tola_0524), UniProt C4LA24, EC 2.4.99.28
  [GlcNAc-(1->4)-Mur2Ac(oyl-L-Ala-gamma-D-Glu-L-Lys-D-Ala-D-Ala)](n)-di-trans,octa-cis-undecaprenyl diphosphate + beta-D-GlcNAc-(1->4)-Mur2Ac(oyl-L-Ala-gamma-D-Glu-L-Lys-D-Ala-D-Ala)-di-trans,octa-cis-undecaprenyl diphosphate = [GlcNAc-(1->4)-Mur2Ac(oyl-L-Ala-gamma-D-Glu-L-Lys-D-Ala-D-Ala)](n+1)-di-trans,octa-cis-undecaprenyl diphosphate + di-trans,octa-cis-undecaprenyl diphosphate + H(+) [RHEA:23708]
  Location: Cell inner membrane; Multi-pass membrane protein
  Evidence for the pathway: by sequence model
Member: Phospho-N-acetylmuramoyl-pentapeptide-transferase, gene mraY (Tola_0522), UniProt C4LA22, EC 2.7.8.13
  UDP-N-acetyl-alpha-D-muramoyl-L-alanyl-gamma-D-glutamyl-meso-2,6-diaminopimeloyl-D-alanyl-D-alanine + di-trans,octa-cis-undecaprenyl phosphate = di-trans,octa-cis-undecaprenyl diphospho-N-acetyl-alpha-D-muramoyl-L-alanyl-D-glutamyl-meso-2,6-diaminopimeloyl-D-alanyl-D-alanine + UMP [RHEA:28386]
  Cofactors: Mg(2+)
  Location: Cell inner membrane; Multi-pass membrane protein
  Function: Catalyzes the initial step of the lipid cycle reactions in the biosynthesis of the cell wall peptidoglycan: transfers peptidoglycan precursor phospho-MurNAc-pentapeptide from UDP-MurNAc-pentapeptide onto the lipid carrier undecaprenyl phosphate, yielding undecaprenyl-pyrophosphoryl-MurNAc-pentapeptide, known as lipid I.
  Evidence for the pathway: by sequence model
Member: UDP-N-acetylglucosamine 1-carboxyvinyltransferase, gene murA (Tola_2926), UniProt C4LCY4, EC 2.5.1.7
  phosphoenolpyruvate + UDP-N-acetyl-alpha-D-glucosamine = UDP-N-acetyl-3-O-(1-carboxyvinyl)-alpha-D-glucosamine + phosphate [RHEA:18681]
  Location: Cytoplasm
  Function: Cell wall formation. Adds enolpyruvyl to UDP-N-acetylglucosamine.
  Evidence for the pathway: by sequence model
Member: UDP-N-acetylmuramate--L-alanine ligase, gene murC (Tola_0526), UniProt C4LA26, EC 6.3.2.8
  UDP-N-acetyl-alpha-D-muramate + L-alanine + ATP = UDP-N-acetyl-alpha-D-muramoyl-L-alanine + ADP + phosphate + H(+) [RHEA:23372]
  Location: Cytoplasm
  Function: Cell wall formation.
  Evidence for the pathway: by sequence model
Member: UDP-N-acetylglucosamine--N-acetylmuramyl-(pentapeptide) pyrophosphoryl-undecaprenol N-acetylglucosamine transferase, gene murG (Tola_0525), UniProt C4LA25, EC 2.4.1.227
  di-trans,octa-cis-undecaprenyl diphospho-N-acetyl-alpha-D-muramoyl-L-alanyl-D-glutamyl-meso-2,6-diaminopimeloyl-D-alanyl-D-alanine + UDP-N-acetyl-alpha-D-glucosamine = di-trans,octa-cis-undecaprenyl diphospho-[N-acetyl-alpha-D-glucosaminyl-(1->4)]-N-acetyl-alpha-D-muramoyl-L-alanyl-D-glutamyl-meso-2,6-diaminopimeloyl-D-alanyl-D-alanine + UDP + H(+) [RHEA:31227]
  Location: Cell inner membrane; Peripheral membrane protein; Cytoplasmic side
  Function: Cell wall formation. Catalyzes the transfer of a GlcNAc subunit on undecaprenyl-pyrophosphoryl-MurNAc-pentapeptide (lipid intermediate I) to form undecaprenyl-pyrophosphoryl-MurNAc-(pentapeptide)GlcNAc (lipid intermediate II).
  Evidence for the pathway: by sequence model
